One subsystem of iLB1027_lipid, a genome-scale metabolic model of Phaeodactylum tricornutum CCAP 1055/1: 298 reactions and 17 genes (part 2 of 3).

105. Galactolipid galactosyltransferase(18:1(9Z)/16:2(9Z,12Z))
   1,2-Diacyl-3-O-galactosyl-sn-glycerol(18:1(9Z)/16:2(9Z,12Z)) + 1,2-Diacyl-3-O-galactosyl-sn-glycerol(20:5(5Z,8Z,11Z,14Z,17Z)/16:3(6Z,9Z,12Z)) → 1,2-Diacyl-sn-glycerol(20:5(5Z,8Z,11Z,14Z,17Z)/16:3(6Z,9Z,12Z)) + Digalactosyl-diacylglycerol(18:1(9Z)/16:2(9Z,12Z))  (chloroplast)
   Genes: PHATRDRAFT_12884

106. Galactolipid galactosyltransferase(20:5(5Z,8Z,11Z,14Z,17Z)/16:1(9Z))
   1,2-Diacyl-3-O-galactosyl-sn-glycerol(20:5(5Z,8Z,11Z,14Z,17Z)/16:1(9Z)) + 1,2-Diacyl-3-O-galactosyl-sn-glycerol(20:5(5Z,8Z,11Z,14Z,17Z)/16:3(6Z,9Z,12Z)) → 1,2-Diacyl-sn-glycerol(20:5(5Z,8Z,11Z,14Z,17Z)/16:3(6Z,9Z,12Z)) + Digalactosyl-diacylglycerol(20:5(5Z,8Z,11Z,14Z,17Z)/16:1(9Z))  (chloroplast)
   Genes: PHATRDRAFT_12884

107. Delta-15 desaturase (20:5(5Z,8Z,11Z,14Z,17Z)/16:4(6Z,9Z,12Z,15Z))(MGDG sn-2)
   2 Reduced ferredoxin + 2 H+ + 1,2-Diacyl-3-O-galactosyl-sn-glycerol(20:5(5Z,8Z,11Z,14Z,17Z)/16:3(6Z,9Z,12Z)) + O2 → 2 Oxidized ferredoxin + 2 H2O + 1,2-Diacyl-3-O-galactosyl-sn-glycerol(20:5(5Z,8Z,11Z,14Z,17Z)/16:4(6Z,9Z,12Z,15Z))  (chloroplast)
   Genes: PHATRDRAFT_46383

108. Galactolipid galactosyltransferase(16:1(9Z)/16:1(9Z))
   1,2-Diacyl-3-beta-D-galactosyl-sn-glycerol (n-C16 1) + 1,2-Diacyl-3-O-galactosyl-sn-glycerol(20:5(5Z,8Z,11Z,14Z,17Z)/16:4(6Z,9Z,12Z,15Z)) → 1,2-Diacyl-sn-glycerol(20:5(5Z,8Z,11Z,14Z,17Z)/16:4(6Z,9Z,12Z,15Z)) + Digalactosyl-diacylglycerol(n-C16 1)  (chloroplast)
   Genes: PHATRDRAFT_12884

109. Monogalactosyldiacylglycerol synthase(20:5(5Z,8Z,11Z,14Z,17Z)/16:4(6Z,9Z,12Z,15Z))
   1,2-Diacyl-sn-glycerol(20:5(5Z,8Z,11Z,14Z,17Z)/16:4(6Z,9Z,12Z,15Z)) + UDPgalactose → H+ + 1,2-Diacyl-3-O-galactosyl-sn-glycerol(20:5(5Z,8Z,11Z,14Z,17Z)/16:4(6Z,9Z,12Z,15Z)) + UDP  (chloroplast)
   Genes: PHATRDRAFT_14125 or PHATRDRAFT_54168 or PHATRDRAFT_9619

110. Galactolipid galactosyltransferase(16:1(9Z)/16:0)
   1,2-Diacyl-3-O-galactosyl-sn-glycerol(16:1(9Z)/16:0) + 1,2-Diacyl-3-O-galactosyl-sn-glycerol(20:5(5Z,8Z,11Z,14Z,17Z)/16:4(6Z,9Z,12Z,15Z)) → 1,2-Diacyl-sn-glycerol(20:5(5Z,8Z,11Z,14Z,17Z)/16:4(6Z,9Z,12Z,15Z)) + Digalactosyl-diacylglycerol(16:1(9Z)/16:0)  (chloroplast)
   Genes: PHATRDRAFT_12884

111. Galactolipid galactosyltransferase(18:1(9Z)/16:1(9Z))
   Monogalactosyldiacylglycerol (1-(9Z)-octadecenoyl,2-(9Z)-hexadecenoyl, 18:1(9Z)/16:1(9Z)) + 1,2-Diacyl-3-O-galactosyl-sn-glycerol(20:5(5Z,8Z,11Z,14Z,17Z)/16:4(6Z,9Z,12Z,15Z)) → 1,2-Diacyl-sn-glycerol(20:5(5Z,8Z,11Z,14Z,17Z)/16:4(6Z,9Z,12Z,15Z)) + Digalactosyldiacylglycerol (1-(9Z)-octadecenoyl,2-(9Z)-hexadecenoyl, 18:1(9Z)/16:1(9Z))  (chloroplast)
   Genes: PHATRDRAFT_12884

112. Galactolipid galactosyltransferase(20:5(5Z,8Z,11Z,14Z,17Z)/16:0)
   1,2-Diacyl-3-O-galactosyl-sn-glycerol(20:5(5Z,8Z,11Z,14Z,17Z)/16:0) + 1,2-Diacyl-3-O-galactosyl-sn-glycerol(20:5(5Z,8Z,11Z,14Z,17Z)/16:4(6Z,9Z,12Z,15Z)) → 1,2-Diacyl-sn-glycerol(20:5(5Z,8Z,11Z,14Z,17Z)/16:4(6Z,9Z,12Z,15Z)) + Digalactosyl-diacylglycerol(20:5(5Z,8Z,11Z,14Z,17Z)/16:0)  (chloroplast)
   Genes: PHATRDRAFT_12884

113. Galactolipid galactosyltransferase(18:1(9Z)/16:2(9Z,12Z))
   1,2-Diacyl-3-O-galactosyl-sn-glycerol(18:1(9Z)/16:2(9Z,12Z)) + 1,2-Diacyl-3-O-galactosyl-sn-glycerol(20:5(5Z,8Z,11Z,14Z,17Z)/16:4(6Z,9Z,12Z,15Z)) → 1,2-Diacyl-sn-glycerol(20:5(5Z,8Z,11Z,14Z,17Z)/16:4(6Z,9Z,12Z,15Z)) + Digalactosyl-diacylglycerol(18:1(9Z)/16:2(9Z,12Z))  (chloroplast)
   Genes: PHATRDRAFT_12884

114. Galactolipid galactosyltransferase(20:5(5Z,8Z,11Z,14Z,17Z)/16:1(9Z))
   1,2-Diacyl-3-O-galactosyl-sn-glycerol(20:5(5Z,8Z,11Z,14Z,17Z)/16:1(9Z)) + 1,2-Diacyl-3-O-galactosyl-sn-glycerol(20:5(5Z,8Z,11Z,14Z,17Z)/16:4(6Z,9Z,12Z,15Z)) → 1,2-Diacyl-sn-glycerol(20:5(5Z,8Z,11Z,14Z,17Z)/16:4(6Z,9Z,12Z,15Z)) + Digalactosyl-diacylglycerol(20:5(5Z,8Z,11Z,14Z,17Z)/16:1(9Z))  (chloroplast)
   Genes: PHATRDRAFT_12884

115. Galactolipid galactosyltransferase(20:5(5Z,8Z,11Z,14Z,17Z)/16:2(9Z,12Z))
   1,2-Diacyl-3-O-galactosyl-sn-glycerol(20:5(5Z,8Z,11Z,14Z,17Z)/16:2(9Z,12Z)) + 1,2-Diacyl-3-O-galactosyl-sn-glycerol(20:5(5Z,8Z,11Z,14Z,17Z)/16:4(6Z,9Z,12Z,15Z)) → 1,2-Diacyl-sn-glycerol(20:5(5Z,8Z,11Z,14Z,17Z)/16:4(6Z,9Z,12Z,15Z)) + Digalactosyl-diacylglycerol(20:5(5Z,8Z,11Z,14Z,17Z)/16:2(9Z,12Z))  (chloroplast)
   Genes: PHATRDRAFT_12884

116. Galactolipid galactosyltransferase(20:5(5Z,8Z,11Z,14Z,17Z)/16:3(6Z,9Z,12Z))
   1,2-Diacyl-3-O-galactosyl-sn-glycerol(20:5(5Z,8Z,11Z,14Z,17Z)/16:3(6Z,9Z,12Z)) + 1,2-Diacyl-3-O-galactosyl-sn-glycerol(20:5(5Z,8Z,11Z,14Z,17Z)/16:4(6Z,9Z,12Z,15Z)) → 1,2-Diacyl-sn-glycerol(20:5(5Z,8Z,11Z,14Z,17Z)/16:4(6Z,9Z,12Z,15Z)) + Digalactosyl-diacylglycerol(20:5(5Z,8Z,11Z,14Z,17Z)/16:3(6Z,9Z,12Z))  (chloroplast)
   Genes: PHATRDRAFT_12884

117. Galactolipid galactosyltransferase(18:1(9Z)/16:3(6Z,9Z,12Z))
   1,2-Diacyl-3-O-galactosyl-sn-glycerol(18:1(9Z)/16:3(6Z,9Z,12Z)) + 1,2-Diacyl-3-O-galactosyl-sn-glycerol(20:5(5Z,8Z,11Z,14Z,17Z)/16:4(6Z,9Z,12Z,15Z)) → 1,2-Diacyl-sn-glycerol(20:5(5Z,8Z,11Z,14Z,17Z)/16:4(6Z,9Z,12Z,15Z)) + Digalactosyl-diacylglycerol(18:1(9Z)/16:3(6Z,9Z,12Z))  (chloroplast)
   Genes: PHATRDRAFT_12884

118. Galactolipid acylhydrolase (MGDG)(20:5(5Z,8Z,11Z,14Z,17Z)/16:4(6Z,9Z,12Z,15Z))
   2 H2O + 1,2-Diacyl-3-O-galactosyl-sn-glycerol(20:5(5Z,8Z,11Z,14Z,17Z)/16:4(6Z,9Z,12Z,15Z)) → Galactosylglycerol + 2 H+ + (6Z,9Z,12Z,15Z)-hexadecatetraenoate (C16:4) + Timnodonic acid C20:5, n-3  (chloroplast)
   Genes: PHATRDRAFT_46193

119. Galactolipid galactosyltransferase(20:5(5Z,8Z,11Z,14Z,17Z)/16:2(9Z,12Z))
   1,2-Diacyl-3-O-galactosyl-sn-glycerol(20:5(5Z,8Z,11Z,14Z,17Z)/16:2(9Z,12Z)) + 1,2-Diacyl-3-O-galactosyl-sn-glycerol(20:5(5Z,8Z,11Z,14Z,17Z)/16:3(6Z,9Z,12Z)) → 1,2-Diacyl-sn-glycerol(20:5(5Z,8Z,11Z,14Z,17Z)/16:3(6Z,9Z,12Z)) + Digalactosyl-diacylglycerol(20:5(5Z,8Z,11Z,14Z,17Z)/16:2(9Z,12Z))  (chloroplast)
   Genes: PHATRDRAFT_12884

120. Galactolipid galactosyltransferase(20:5(5Z,8Z,11Z,14Z,17Z)/16:3(6Z,9Z,12Z))
   1,2-Diacyl-3-O-galactosyl-sn-glycerol(18:1(9Z)/16:3(6Z,9Z,12Z)) + 1,2-Diacyl-3-O-galactosyl-sn-glycerol(20:5(5Z,8Z,11Z,14Z,17Z)/16:3(6Z,9Z,12Z)) → 1,2-Diacyl-sn-glycerol(18:1(9Z)/16:3(6Z,9Z,12Z)) + Digalactosyl-diacylglycerol(20:5(5Z,8Z,11Z,14Z,17Z)/16:3(6Z,9Z,12Z))  (chloroplast)
   Genes: PHATRDRAFT_12884

121. Monogalactosyldiacylglycerol synthase(18:1(9Z)/16:3(6Z,9Z,12Z))
   1,2-Diacyl-sn-glycerol(18:1(9Z)/16:3(6Z,9Z,12Z)) + UDPgalactose → H+ + 1,2-Diacyl-3-O-galactosyl-sn-glycerol(18:1(9Z)/16:3(6Z,9Z,12Z)) + UDP  (chloroplast)
   Genes: PHATRDRAFT_14125 or PHATRDRAFT_54168 or PHATRDRAFT_9619

122. UDP-galactose-dependent DGDG synthase(18:1(9Z)/16:3(6Z,9Z,12Z))
   1,2-Diacyl-3-O-galactosyl-sn-glycerol(18:1(9Z)/16:3(6Z,9Z,12Z)) + UDPgalactose → Digalactosyl-diacylglycerol(18:1(9Z)/16:3(6Z,9Z,12Z)) + H+ + UDP  (chloroplast)
   Genes: PHATRDRAFT_11390

123. Galactolipid galactosyltransferase(16:1(9Z)/16:0)
   1,2-Diacyl-3-O-galactosyl-sn-glycerol(16:1(9Z)/16:0) + 1,2-Diacyl-3-O-galactosyl-sn-glycerol(18:1(9Z)/16:3(6Z,9Z,12Z)) → 1,2-Diacyl-sn-glycerol(18:1(9Z)/16:3(6Z,9Z,12Z)) + Digalactosyl-diacylglycerol(16:1(9Z)/16:0)  (chloroplast)
   Genes: PHATRDRAFT_12884

124. Galactolipid galactosyltransferase(18:1(9Z)/16:1(9Z))
   Monogalactosyldiacylglycerol (1-(9Z)-octadecenoyl,2-(9Z)-hexadecenoyl, 18:1(9Z)/16:1(9Z)) + 1,2-Diacyl-3-O-galactosyl-sn-glycerol(18:1(9Z)/16:3(6Z,9Z,12Z)) → 1,2-Diacyl-sn-glycerol(18:1(9Z)/16:3(6Z,9Z,12Z)) + Digalactosyldiacylglycerol (1-(9Z)-octadecenoyl,2-(9Z)-hexadecenoyl, 18:1(9Z)/16:1(9Z))  (chloroplast)
   Genes: PHATRDRAFT_12884

125. Galactolipid galactosyltransferase(16:1(9Z)/16:1(9Z))
   1,2-Diacyl-3-beta-D-galactosyl-sn-glycerol (n-C16 1) + 1,2-Diacyl-3-O-galactosyl-sn-glycerol(18:1(9Z)/16:3(6Z,9Z,12Z)) → 1,2-Diacyl-sn-glycerol(18:1(9Z)/16:3(6Z,9Z,12Z)) + Digalactosyl-diacylglycerol(n-C16 1)  (chloroplast)
   Genes: PHATRDRAFT_12884

126. Galactolipid galactosyltransferase(20:5(5Z,8Z,11Z,14Z,17Z)/16:0)
   1,2-Diacyl-3-O-galactosyl-sn-glycerol(18:1(9Z)/16:3(6Z,9Z,12Z)) + 1,2-Diacyl-3-O-galactosyl-sn-glycerol(20:5(5Z,8Z,11Z,14Z,17Z)/16:0) → 1,2-Diacyl-sn-glycerol(18:1(9Z)/16:3(6Z,9Z,12Z)) + Digalactosyl-diacylglycerol(20:5(5Z,8Z,11Z,14Z,17Z)/16:0)  (chloroplast)
   Genes: PHATRDRAFT_12884

127. Galactolipid galactosyltransferase(18:1(9Z)/16:2(9Z,12Z))
   1,2-Diacyl-3-O-galactosyl-sn-glycerol(18:1(9Z)/16:2(9Z,12Z)) + 1,2-Diacyl-3-O-galactosyl-sn-glycerol(18:1(9Z)/16:3(6Z,9Z,12Z)) → 1,2-Diacyl-sn-glycerol(18:1(9Z)/16:3(6Z,9Z,12Z)) + Digalactosyl-diacylglycerol(18:1(9Z)/16:2(9Z,12Z))  (chloroplast)
   Genes: PHATRDRAFT_12884

128. Galactolipid galactosyltransferase(20:5(5Z,8Z,11Z,14Z,17Z)/16:1(9Z))
   1,2-Diacyl-3-O-galactosyl-sn-glycerol(18:1(9Z)/16:3(6Z,9Z,12Z)) + 1,2-Diacyl-3-O-galactosyl-sn-glycerol(20:5(5Z,8Z,11Z,14Z,17Z)/16:1(9Z)) → 1,2-Diacyl-sn-glycerol(18:1(9Z)/16:3(6Z,9Z,12Z)) + Digalactosyl-diacylglycerol(20:5(5Z,8Z,11Z,14Z,17Z)/16:1(9Z))  (chloroplast)
   Genes: PHATRDRAFT_12884

129. Galactolipid galactosyltransferase(20:5(5Z,8Z,11Z,14Z,17Z)/16:2(9Z,12Z))
   1,2-Diacyl-3-O-galactosyl-sn-glycerol(18:1(9Z)/16:3(6Z,9Z,12Z)) + 1,2-Diacyl-3-O-galactosyl-sn-glycerol(20:5(5Z,8Z,11Z,14Z,17Z)/16:2(9Z,12Z)) → 1,2-Diacyl-sn-glycerol(18:1(9Z)/16:3(6Z,9Z,12Z)) + Digalactosyl-diacylglycerol(20:5(5Z,8Z,11Z,14Z,17Z)/16:2(9Z,12Z))  (chloroplast)
   Genes: PHATRDRAFT_12884

130. Galactolipid galactosyltransferase(18:1(9Z)/16:3(6Z,9Z,12Z))
   1,2-Diacyl-3-O-galactosyl-sn-glycerol(16:1(9Z)/16:0) + 1,2-Diacyl-3-O-galactosyl-sn-glycerol(18:1(9Z)/16:3(6Z,9Z,12Z)) → 1,2-Diacyl-sn-glycerol(16:1(9Z)/16:0) + Digalactosyl-diacylglycerol(18:1(9Z)/16:3(6Z,9Z,12Z))  (chloroplast)
   Genes: PHATRDRAFT_12884

131. Galactolipid galactosyltransferase(18:1(9Z)/16:3(6Z,9Z,12Z))
   1,2-Diacyl-3-beta-D-galactosyl-sn-glycerol (n-C16 1) + 1,2-Diacyl-3-O-galactosyl-sn-glycerol(18:1(9Z)/16:3(6Z,9Z,12Z)) → 1,2-Diacyl-sn-glycerol (dihexadec-9-enoyl, n-C16:1) + Digalactosyl-diacylglycerol(18:1(9Z)/16:3(6Z,9Z,12Z))  (chloroplast)
   Genes: PHATRDRAFT_12884

132. Galactolipid galactosyltransferase(18:1(9Z)/16:3(6Z,9Z,12Z))
   Monogalactosyldiacylglycerol (1-(9Z)-octadecenoyl,2-hexadecanoyl, 18:1(9Z)/16:0) + 1,2-Diacyl-3-O-galactosyl-sn-glycerol(18:1(9Z)/16:3(6Z,9Z,12Z)) → 1,2-Diacyl-sn-glycerol (1-(9Z)-octadecenoyl,2-hexadecanoyl, 18:1(9Z)/16:0) + Digalactosyl-diacylglycerol(18:1(9Z)/16:3(6Z,9Z,12Z))  (chloroplast)
   Genes: PHATRDRAFT_12884

133. Monogalactosyldiacylglycerol synthase (18:1(9Z)/16:0)
   1,2-Diacyl-sn-glycerol (1-(9Z)-octadecenoyl,2-hexadecanoyl, 18:1(9Z)/16:0) + UDPgalactose → H+ + Monogalactosyldiacylglycerol (1-(9Z)-octadecenoyl,2-hexadecanoyl, 18:1(9Z)/16:0) + UDP  (chloroplast)
   Genes: PHATRDRAFT_14125 or PHATRDRAFT_54168 or PHATRDRAFT_9619
   MetaNetX MNXR101530

134. Galactolipid galactosyltransferase(16:1(9Z)/16:0)
   1,2-Diacyl-3-O-galactosyl-sn-glycerol(16:1(9Z)/16:0) + Monogalactosyldiacylglycerol (1-(9Z)-octadecenoyl,2-hexadecanoyl, 18:1(9Z)/16:0) → 1,2-Diacyl-sn-glycerol (1-(9Z)-octadecenoyl,2-hexadecanoyl, 18:1(9Z)/16:0) + Digalactosyl-diacylglycerol(16:1(9Z)/16:0)  (chloroplast)
   Genes: PHATRDRAFT_12884

135. Galactolipid galactosyltransferase(18:1(9Z)/16:1(9Z))
   Monogalactosyldiacylglycerol (1-(9Z)-octadecenoyl,2-hexadecanoyl, 18:1(9Z)/16:0) + Monogalactosyldiacylglycerol (1-(9Z)-octadecenoyl,2-(9Z)-hexadecenoyl, 18:1(9Z)/16:1(9Z)) → 1,2-Diacyl-sn-glycerol (1-(9Z)-octadecenoyl,2-hexadecanoyl, 18:1(9Z)/16:0) + Digalactosyldiacylglycerol (1-(9Z)-octadecenoyl,2-(9Z)-hexadecenoyl, 18:1(9Z)/16:1(9Z))  (chloroplast)
   Genes: PHATRDRAFT_12884

136. Galactolipid galactosyltransferase(16:1(9Z)/16:1(9Z))
   1,2-Diacyl-3-beta-D-galactosyl-sn-glycerol (n-C16 1) + Monogalactosyldiacylglycerol (1-(9Z)-octadecenoyl,2-hexadecanoyl, 18:1(9Z)/16:0) → 1,2-Diacyl-sn-glycerol (1-(9Z)-octadecenoyl,2-hexadecanoyl, 18:1(9Z)/16:0) + Digalactosyl-diacylglycerol(n-C16 1)  (chloroplast)
   Genes: PHATRDRAFT_12884

137. Galactolipid galactosyltransferase(20:5(5Z,8Z,11Z,14Z,17Z)/16:0)
   Monogalactosyldiacylglycerol (1-(9Z)-octadecenoyl,2-hexadecanoyl, 18:1(9Z)/16:0) + 1,2-Diacyl-3-O-galactosyl-sn-glycerol(20:5(5Z,8Z,11Z,14Z,17Z)/16:0) → 1,2-Diacyl-sn-glycerol (1-(9Z)-octadecenoyl,2-hexadecanoyl, 18:1(9Z)/16:0) + Digalactosyl-diacylglycerol(20:5(5Z,8Z,11Z,14Z,17Z)/16:0)  (chloroplast)
   Genes: PHATRDRAFT_12884

138. Galactolipid galactosyltransferase(20:5(5Z,8Z,11Z,14Z,17Z)/16:1(9Z))
   Monogalactosyldiacylglycerol (1-(9Z)-octadecenoyl,2-hexadecanoyl, 18:1(9Z)/16:0) + 1,2-Diacyl-3-O-galactosyl-sn-glycerol(20:5(5Z,8Z,11Z,14Z,17Z)/16:1(9Z)) → 1,2-Diacyl-sn-glycerol (1-(9Z)-octadecenoyl,2-hexadecanoyl, 18:1(9Z)/16:0) + Digalactosyl-diacylglycerol(20:5(5Z,8Z,11Z,14Z,17Z)/16:1(9Z))  (chloroplast)
   Genes: PHATRDRAFT_12884

139. Galactolipid galactosyltransferase(20:5(5Z,8Z,11Z,14Z,17Z)/16:2(9Z,12Z))
   Monogalactosyldiacylglycerol (1-(9Z)-octadecenoyl,2-hexadecanoyl, 18:1(9Z)/16:0) + 1,2-Diacyl-3-O-galactosyl-sn-glycerol(20:5(5Z,8Z,11Z,14Z,17Z)/16:2(9Z,12Z)) → 1,2-Diacyl-sn-glycerol (1-(9Z)-octadecenoyl,2-hexadecanoyl, 18:1(9Z)/16:0) + Digalactosyl-diacylglycerol(20:5(5Z,8Z,11Z,14Z,17Z)/16:2(9Z,12Z))  (chloroplast)
   Genes: PHATRDRAFT_12884

140. Galactolipid galactosyltransferase(18:1(9Z)/16:2(9Z,12Z))
   Monogalactosyldiacylglycerol (1-(9Z)-octadecenoyl,2-hexadecanoyl, 18:1(9Z)/16:0) + 1,2-Diacyl-3-O-galactosyl-sn-glycerol(18:1(9Z)/16:2(9Z,12Z)) → 1,2-Diacyl-sn-glycerol (1-(9Z)-octadecenoyl,2-hexadecanoyl, 18:1(9Z)/16:0) + Digalactosyl-diacylglycerol(18:1(9Z)/16:2(9Z,12Z))  (chloroplast)
   Genes: PHATRDRAFT_12884

141. Galactolipid galactosyltransferase(20:5(5Z,8Z,11Z,14Z,17Z)/16:3(6Z,9Z,12Z))
   Monogalactosyldiacylglycerol (1-(9Z)-octadecenoyl,2-hexadecanoyl, 18:1(9Z)/16:0) + 1,2-Diacyl-3-O-galactosyl-sn-glycerol(20:5(5Z,8Z,11Z,14Z,17Z)/16:3(6Z,9Z,12Z)) → 1,2-Diacyl-sn-glycerol (1-(9Z)-octadecenoyl,2-hexadecanoyl, 18:1(9Z)/16:0) + Digalactosyl-diacylglycerol(20:5(5Z,8Z,11Z,14Z,17Z)/16:3(6Z,9Z,12Z))  (chloroplast)
   Genes: PHATRDRAFT_12884

142. Galactolipid acylhydrolase (MGDG)(18:1(9Z)/16:0)
   2 H2O + Monogalactosyldiacylglycerol (1-(9Z)-octadecenoyl,2-hexadecanoyl, 18:1(9Z)/16:0) → Galactosylglycerol + 2 H+ + Hexadecanoate (n-C16:0) + Octadecenoate (n-C18:1)  (chloroplast)
   Genes: PHATRDRAFT_46193

143. Galactolipid galactosyltransferase(18:1(9Z)/16:3(6Z,9Z,12Z))
   Monogalactosyldiacylglycerol (1-(9Z)-octadecenoyl,2-(9Z)-hexadecenoyl, 18:1(9Z)/16:1(9Z)) + 1,2-Diacyl-3-O-galactosyl-sn-glycerol(18:1(9Z)/16:3(6Z,9Z,12Z)) → 1,2-Diacyl-sn-glycerol (1-(9Z)-octadecenoyl,2-(9Z)-hexadecenoyl, 18:1(9Z)/16:1(9Z)) + Digalactosyl-diacylglycerol(18:1(9Z)/16:3(6Z,9Z,12Z))  (chloroplast)
   Genes: PHATRDRAFT_12884

144. Monogalactosyldiacylglycerol synthase (18:1(9Z)/16:1(9Z))
   1,2-Diacyl-sn-glycerol (1-(9Z)-octadecenoyl,2-(9Z)-hexadecenoyl, 18:1(9Z)/16:1(9Z)) + UDPgalactose → H+ + Monogalactosyldiacylglycerol (1-(9Z)-octadecenoyl,2-(9Z)-hexadecenoyl, 18:1(9Z)/16:1(9Z)) + UDP  (chloroplast)
   Genes: PHATRDRAFT_14125 or PHATRDRAFT_54168 or PHATRDRAFT_9619
   MetaNetX MNXR101531

145. Digalactosyldiacylglycerol synthase (18:1(9Z)/16:1(9Z))
   Monogalactosyldiacylglycerol (1-(9Z)-octadecenoyl,2-(9Z)-hexadecenoyl, 18:1(9Z)/16:1(9Z)) + UDPgalactose → Digalactosyldiacylglycerol (1-(9Z)-octadecenoyl,2-(9Z)-hexadecenoyl, 18:1(9Z)/16:1(9Z)) + H+ + UDP  (chloroplast)
   Genes: PHATRDRAFT_11390
   MetaNetX MNXR97297

146. Delta-12 desaturase (18:1(9Z)/16:2(9Z,12Z))(MGDG sn-2)
   2 Reduced ferredoxin + 2 H+ + Monogalactosyldiacylglycerol (1-(9Z)-octadecenoyl,2-(9Z)-hexadecenoyl, 18:1(9Z)/16:1(9Z)) + O2 → 2 Oxidized ferredoxin + 2 H2O + 1,2-Diacyl-3-O-galactosyl-sn-glycerol(18:1(9Z)/16:2(9Z,12Z))  (chloroplast)
   Genes: PTD12 [PHATRDRAFT_48423]

147. Delta-6` desaturase (18:1(9Z)/16:3(6Z,9Z,12Z))(MGDG sn-2)
   2 Reduced ferredoxin + 2 H+ + 1,2-Diacyl-3-O-galactosyl-sn-glycerol(18:1(9Z)/16:2(9Z,12Z)) + O2 → 2 Oxidized ferredoxin + 2 H2O + 1,2-Diacyl-3-O-galactosyl-sn-glycerol(18:1(9Z)/16:3(6Z,9Z,12Z))  (chloroplast)
   Genes: PHATRDRAFT_44622

148. Galactolipid galactosyltransferase(18:1(9Z)/16:3(6Z,9Z,12Z))
   1,2-Diacyl-3-O-galactosyl-sn-glycerol(18:1(9Z)/16:3(6Z,9Z,12Z)) + 1,2-Diacyl-3-O-galactosyl-sn-glycerol(20:5(5Z,8Z,11Z,14Z,17Z)/16:0) → 1,2-Diacyl-sn-glycerol(20:5(5Z,8Z,11Z,14Z,17Z)/16:0) + Digalactosyl-diacylglycerol(18:1(9Z)/16:3(6Z,9Z,12Z))  (chloroplast)
   Genes: PHATRDRAFT_12884

149. Monogalactosyldiacylglycerol synthase(20:5(5Z,8Z,11Z,14Z,17Z)/16:0)
   1,2-Diacyl-sn-glycerol(20:5(5Z,8Z,11Z,14Z,17Z)/16:0) + UDPgalactose → H+ + 1,2-Diacyl-3-O-galactosyl-sn-glycerol(20:5(5Z,8Z,11Z,14Z,17Z)/16:0) + UDP  (chloroplast)
   Genes: PHATRDRAFT_14125 or PHATRDRAFT_54168 or PHATRDRAFT_9619

150. UDP-galactose-dependent DGDG synthase(20:5(5Z,8Z,11Z,14Z,17Z)/16:0)
   1,2-Diacyl-3-O-galactosyl-sn-glycerol(20:5(5Z,8Z,11Z,14Z,17Z)/16:0) + UDPgalactose → Digalactosyl-diacylglycerol(20:5(5Z,8Z,11Z,14Z,17Z)/16:0) + H+ + UDP  (chloroplast)
   Genes: PHATRDRAFT_11390

151. Galactolipid galactosyltransferase(16:1(9Z)/16:0)
   1,2-Diacyl-3-O-galactosyl-sn-glycerol(16:1(9Z)/16:0) + 1,2-Diacyl-3-O-galactosyl-sn-glycerol(20:5(5Z,8Z,11Z,14Z,17Z)/16:0) → 1,2-Diacyl-sn-glycerol(20:5(5Z,8Z,11Z,14Z,17Z)/16:0) + Digalactosyl-diacylglycerol(16:1(9Z)/16:0)  (chloroplast)
   Genes: PHATRDRAFT_12884

152. Galactolipid galactosyltransferase(18:1(9Z)/16:1(9Z))
   Monogalactosyldiacylglycerol (1-(9Z)-octadecenoyl,2-(9Z)-hexadecenoyl, 18:1(9Z)/16:1(9Z)) + 1,2-Diacyl-3-O-galactosyl-sn-glycerol(20:5(5Z,8Z,11Z,14Z,17Z)/16:0) → 1,2-Diacyl-sn-glycerol(20:5(5Z,8Z,11Z,14Z,17Z)/16:0) + Digalactosyldiacylglycerol (1-(9Z)-octadecenoyl,2-(9Z)-hexadecenoyl, 18:1(9Z)/16:1(9Z))  (chloroplast)
   Genes: PHATRDRAFT_12884

153. Galactolipid galactosyltransferase(16:1(9Z)/16:1(9Z))
   1,2-Diacyl-3-beta-D-galactosyl-sn-glycerol (n-C16 1) + 1,2-Diacyl-3-O-galactosyl-sn-glycerol(20:5(5Z,8Z,11Z,14Z,17Z)/16:0) → 1,2-Diacyl-sn-glycerol(20:5(5Z,8Z,11Z,14Z,17Z)/16:0) + Digalactosyl-diacylglycerol(n-C16 1)  (chloroplast)
   Genes: PHATRDRAFT_12884

154. Galactolipid galactosyltransferase(20:5(5Z,8Z,11Z,14Z,17Z)/16:0)
   1,2-Diacyl-3-O-galactosyl-sn-glycerol(16:1(9Z)/16:0) + 1,2-Diacyl-3-O-galactosyl-sn-glycerol(20:5(5Z,8Z,11Z,14Z,17Z)/16:0) → 1,2-Diacyl-sn-glycerol(16:1(9Z)/16:0) + Digalactosyl-diacylglycerol(20:5(5Z,8Z,11Z,14Z,17Z)/16:0)  (chloroplast)
   Genes: PHATRDRAFT_12884

155. Galactolipid galactosyltransferase(20:5(5Z,8Z,11Z,14Z,17Z)/16:0)
   1,2-Diacyl-3-beta-D-galactosyl-sn-glycerol (n-C16 1) + 1,2-Diacyl-3-O-galactosyl-sn-glycerol(20:5(5Z,8Z,11Z,14Z,17Z)/16:0) → 1,2-Diacyl-sn-glycerol (dihexadec-9-enoyl, n-C16:1) + Digalactosyl-diacylglycerol(20:5(5Z,8Z,11Z,14Z,17Z)/16:0)  (chloroplast)
   Genes: PHATRDRAFT_12884

156. Galactolipid galactosyltransferase(20:5(5Z,8Z,11Z,14Z,17Z)/16:0)
   Monogalactosyldiacylglycerol (1-(9Z)-octadecenoyl,2-(9Z)-hexadecenoyl, 18:1(9Z)/16:1(9Z)) + 1,2-Diacyl-3-O-galactosyl-sn-glycerol(20:5(5Z,8Z,11Z,14Z,17Z)/16:0) → 1,2-Diacyl-sn-glycerol (1-(9Z)-octadecenoyl,2-(9Z)-hexadecenoyl, 18:1(9Z)/16:1(9Z)) + Digalactosyl-diacylglycerol(20:5(5Z,8Z,11Z,14Z,17Z)/16:0)  (chloroplast)
   Genes: PHATRDRAFT_12884

157. Galactolipid galactosyltransferase(20:5(5Z,8Z,11Z,14Z,17Z)/16:0)
   2 1,2-Diacyl-3-O-galactosyl-sn-glycerol(20:5(5Z,8Z,11Z,14Z,17Z)/16:0) → 1,2-Diacyl-sn-glycerol(20:5(5Z,8Z,11Z,14Z,17Z)/16:0) + Digalactosyl-diacylglycerol(20:5(5Z,8Z,11Z,14Z,17Z)/16:0)  (chloroplast)
   Genes: PHATRDRAFT_12884

158. Galactolipid galactosyltransferase(20:5(5Z,8Z,11Z,14Z,17Z)/16:0)
   1,2-Diacyl-3-O-galactosyl-sn-glycerol(20:5(5Z,8Z,11Z,14Z,17Z)/16:0) + 1,2-Diacyl-3-O-galactosyl-sn-glycerol(20:5(5Z,8Z,11Z,14Z,17Z)/16:1(9Z)) → 1,2-Diacyl-sn-glycerol(20:5(5Z,8Z,11Z,14Z,17Z)/16:1(9Z)) + Digalactosyl-diacylglycerol(20:5(5Z,8Z,11Z,14Z,17Z)/16:0)  (chloroplast)
   Genes: PHATRDRAFT_12884

159. Monogalactosyldiacylglycerol synthase(20:5(5Z,8Z,11Z,14Z,17Z)/16:1(9Z))
   1,2-Diacyl-sn-glycerol(20:5(5Z,8Z,11Z,14Z,17Z)/16:1(9Z)) + UDPgalactose → H+ + 1,2-Diacyl-3-O-galactosyl-sn-glycerol(20:5(5Z,8Z,11Z,14Z,17Z)/16:1(9Z)) + UDP  (chloroplast)
   Genes: PHATRDRAFT_14125 or PHATRDRAFT_54168 or PHATRDRAFT_9619

160. UDP-galactose-dependent DGDG synthase(20:5(5Z,8Z,11Z,14Z,17Z)/16:1(9Z))
   1,2-Diacyl-3-O-galactosyl-sn-glycerol(20:5(5Z,8Z,11Z,14Z,17Z)/16:1(9Z)) + UDPgalactose → Digalactosyl-diacylglycerol(20:5(5Z,8Z,11Z,14Z,17Z)/16:1(9Z)) + H+ + UDP  (chloroplast)
   Genes: PHATRDRAFT_11390

161. Delta-12 desaturase (20:5(5Z,8Z,11Z,14Z,17Z)/16:2(9Z,12Z))(MGDG sn-2)
   2 Reduced ferredoxin + 2 H+ + 1,2-Diacyl-3-O-galactosyl-sn-glycerol(20:5(5Z,8Z,11Z,14Z,17Z)/16:1(9Z)) + O2 → 2 Oxidized ferredoxin + 2 H2O + 1,2-Diacyl-3-O-galactosyl-sn-glycerol(20:5(5Z,8Z,11Z,14Z,17Z)/16:2(9Z,12Z))  (chloroplast)
   Genes: PTD12 [PHATRDRAFT_48423]

162. Delta-6` desaturase (20:5(5Z,8Z,11Z,14Z,17Z)/16:3(6Z,9Z,12Z))(MGDG sn-2)
   2 Reduced ferredoxin + 2 H+ + 1,2-Diacyl-3-O-galactosyl-sn-glycerol(20:5(5Z,8Z,11Z,14Z,17Z)/16:2(9Z,12Z)) + O2 → 2 Oxidized ferredoxin + 2 H2O + 1,2-Diacyl-3-O-galactosyl-sn-glycerol(20:5(5Z,8Z,11Z,14Z,17Z)/16:3(6Z,9Z,12Z))  (chloroplast)
   Genes: PHATRDRAFT_44622

163. Galactolipid galactosyltransferase(20:5(5Z,8Z,11Z,14Z,17Z)/16:3(6Z,9Z,12Z))
   2 1,2-Diacyl-3-O-galactosyl-sn-glycerol(20:5(5Z,8Z,11Z,14Z,17Z)/16:3(6Z,9Z,12Z)) → 1,2-Diacyl-sn-glycerol(20:5(5Z,8Z,11Z,14Z,17Z)/16:3(6Z,9Z,12Z)) + Digalactosyl-diacylglycerol(20:5(5Z,8Z,11Z,14Z,17Z)/16:3(6Z,9Z,12Z))  (chloroplast)
   Genes: PHATRDRAFT_12884

164. Galactolipid galactosyltransferase(18:1(9Z)/16:3(6Z,9Z,12Z))
   1,2-Diacyl-3-O-galactosyl-sn-glycerol(18:1(9Z)/16:3(6Z,9Z,12Z)) + 1,2-Diacyl-3-O-galactosyl-sn-glycerol(20:5(5Z,8Z,11Z,14Z,17Z)/16:3(6Z,9Z,12Z)) → 1,2-Diacyl-sn-glycerol(20:5(5Z,8Z,11Z,14Z,17Z)/16:3(6Z,9Z,12Z)) + Digalactosyl-diacylglycerol(18:1(9Z)/16:3(6Z,9Z,12Z))  (chloroplast)
   Genes: PHATRDRAFT_12884

165. Galactolipid galactosyltransferase(20:5(5Z,8Z,11Z,14Z,17Z)/16:3(6Z,9Z,12Z))
   1,2-Diacyl-3-O-galactosyl-sn-glycerol(16:1(9Z)/16:0) + 1,2-Diacyl-3-O-galactosyl-sn-glycerol(20:5(5Z,8Z,11Z,14Z,17Z)/16:3(6Z,9Z,12Z)) → 1,2-Diacyl-sn-glycerol(16:1(9Z)/16:0) + Digalactosyl-diacylglycerol(20:5(5Z,8Z,11Z,14Z,17Z)/16:3(6Z,9Z,12Z))  (chloroplast)
   Genes: PHATRDRAFT_12884

166. Galactolipid galactosyltransferase(20:5(5Z,8Z,11Z,14Z,17Z)/16:3(6Z,9Z,12Z))
   1,2-Diacyl-3-beta-D-galactosyl-sn-glycerol (n-C16 1) + 1,2-Diacyl-3-O-galactosyl-sn-glycerol(20:5(5Z,8Z,11Z,14Z,17Z)/16:3(6Z,9Z,12Z)) → 1,2-Diacyl-sn-glycerol (dihexadec-9-enoyl, n-C16:1) + Digalactosyl-diacylglycerol(20:5(5Z,8Z,11Z,14Z,17Z)/16:3(6Z,9Z,12Z))  (chloroplast)
   Genes: PHATRDRAFT_12884

167. Galactolipid galactosyltransferase(20:5(5Z,8Z,11Z,14Z,17Z)/16:3(6Z,9Z,12Z))
   Monogalactosyldiacylglycerol (1-(9Z)-octadecenoyl,2-(9Z)-hexadecenoyl, 18:1(9Z)/16:1(9Z)) + 1,2-Diacyl-3-O-galactosyl-sn-glycerol(20:5(5Z,8Z,11Z,14Z,17Z)/16:3(6Z,9Z,12Z)) → 1,2-Diacyl-sn-glycerol (1-(9Z)-octadecenoyl,2-(9Z)-hexadecenoyl, 18:1(9Z)/16:1(9Z)) + Digalactosyl-diacylglycerol(20:5(5Z,8Z,11Z,14Z,17Z)/16:3(6Z,9Z,12Z))  (chloroplast)
   Genes: PHATRDRAFT_12884

168. Galactolipid galactosyltransferase(20:5(5Z,8Z,11Z,14Z,17Z)/16:3(6Z,9Z,12Z))
   1,2-Diacyl-3-O-galactosyl-sn-glycerol(20:5(5Z,8Z,11Z,14Z,17Z)/16:0) + 1,2-Diacyl-3-O-galactosyl-sn-glycerol(20:5(5Z,8Z,11Z,14Z,17Z)/16:3(6Z,9Z,12Z)) → 1,2-Diacyl-sn-glycerol(20:5(5Z,8Z,11Z,14Z,17Z)/16:0) + Digalactosyl-diacylglycerol(20:5(5Z,8Z,11Z,14Z,17Z)/16:3(6Z,9Z,12Z))  (chloroplast)
   Genes: PHATRDRAFT_12884

169. Galactolipid galactosyltransferase(20:5(5Z,8Z,11Z,14Z,17Z)/16:3(6Z,9Z,12Z))
   1,2-Diacyl-3-O-galactosyl-sn-glycerol(20:5(5Z,8Z,11Z,14Z,17Z)/16:1(9Z)) + 1,2-Diacyl-3-O-galactosyl-sn-glycerol(20:5(5Z,8Z,11Z,14Z,17Z)/16:3(6Z,9Z,12Z)) → 1,2-Diacyl-sn-glycerol(20:5(5Z,8Z,11Z,14Z,17Z)/16:1(9Z)) + Digalactosyl-diacylglycerol(20:5(5Z,8Z,11Z,14Z,17Z)/16:3(6Z,9Z,12Z))  (chloroplast)
   Genes: PHATRDRAFT_12884

170. Galactolipid galactosyltransferase(20:5(5Z,8Z,11Z,14Z,17Z)/16:3(6Z,9Z,12Z))
   1,2-Diacyl-3-O-galactosyl-sn-glycerol(18:1(9Z)/16:2(9Z,12Z)) + 1,2-Diacyl-3-O-galactosyl-sn-glycerol(20:5(5Z,8Z,11Z,14Z,17Z)/16:3(6Z,9Z,12Z)) → 1,2-Diacyl-sn-glycerol(18:1(9Z)/16:2(9Z,12Z)) + Digalactosyl-diacylglycerol(20:5(5Z,8Z,11Z,14Z,17Z)/16:3(6Z,9Z,12Z))  (chloroplast)
   Genes: PHATRDRAFT_12884

171. Monogalactosyldiacylglycerol synthase(18:1(9Z)/16:2(9Z,12Z))
   1,2-Diacyl-sn-glycerol(18:1(9Z)/16:2(9Z,12Z)) + UDPgalactose → H+ + 1,2-Diacyl-3-O-galactosyl-sn-glycerol(18:1(9Z)/16:2(9Z,12Z)) + UDP  (chloroplast)
   Genes: PHATRDRAFT_14125 or PHATRDRAFT_54168 or PHATRDRAFT_9619

172. UDP-galactose-dependent DGDG synthase(18:1(9Z)/16:2(9Z,12Z))
   1,2-Diacyl-3-O-galactosyl-sn-glycerol(18:1(9Z)/16:2(9Z,12Z)) + UDPgalactose → Digalactosyl-diacylglycerol(18:1(9Z)/16:2(9Z,12Z)) + H+ + UDP  (chloroplast)
   Genes: PHATRDRAFT_11390

173. Galactolipid galactosyltransferase(16:1(9Z)/16:0)
   1,2-Diacyl-3-O-galactosyl-sn-glycerol(16:1(9Z)/16:0) + 1,2-Diacyl-3-O-galactosyl-sn-glycerol(18:1(9Z)/16:2(9Z,12Z)) → 1,2-Diacyl-sn-glycerol(18:1(9Z)/16:2(9Z,12Z)) + Digalactosyl-diacylglycerol(16:1(9Z)/16:0)  (chloroplast)
   Genes: PHATRDRAFT_12884

174. Galactolipid galactosyltransferase(18:1(9Z)/16:1(9Z))
   Monogalactosyldiacylglycerol (1-(9Z)-octadecenoyl,2-(9Z)-hexadecenoyl, 18:1(9Z)/16:1(9Z)) + 1,2-Diacyl-3-O-galactosyl-sn-glycerol(18:1(9Z)/16:2(9Z,12Z)) → 1,2-Diacyl-sn-glycerol(18:1(9Z)/16:2(9Z,12Z)) + Digalactosyldiacylglycerol (1-(9Z)-octadecenoyl,2-(9Z)-hexadecenoyl, 18:1(9Z)/16:1(9Z))  (chloroplast)
   Genes: PHATRDRAFT_12884

175. Galactolipid galactosyltransferase(16:1(9Z)/16:1(9Z))
   1,2-Diacyl-3-beta-D-galactosyl-sn-glycerol (n-C16 1) + 1,2-Diacyl-3-O-galactosyl-sn-glycerol(18:1(9Z)/16:2(9Z,12Z)) → 1,2-Diacyl-sn-glycerol(18:1(9Z)/16:2(9Z,12Z)) + Digalactosyl-diacylglycerol(n-C16 1)  (chloroplast)
   Genes: PHATRDRAFT_12884

176. Galactolipid galactosyltransferase(20:5(5Z,8Z,11Z,14Z,17Z)/16:0)
   1,2-Diacyl-3-O-galactosyl-sn-glycerol(18:1(9Z)/16:2(9Z,12Z)) + 1,2-Diacyl-3-O-galactosyl-sn-glycerol(20:5(5Z,8Z,11Z,14Z,17Z)/16:0) → 1,2-Diacyl-sn-glycerol(18:1(9Z)/16:2(9Z,12Z)) + Digalactosyl-diacylglycerol(20:5(5Z,8Z,11Z,14Z,17Z)/16:0)  (chloroplast)
   Genes: PHATRDRAFT_12884

177. Galactolipid galactosyltransferase(18:1(9Z)/16:2(9Z,12Z))
   Monogalactosyldiacylglycerol (1-(9Z)-octadecenoyl,2-(9Z)-hexadecenoyl, 18:1(9Z)/16:1(9Z)) + 1,2-Diacyl-3-O-galactosyl-sn-glycerol(18:1(9Z)/16:2(9Z,12Z)) → 1,2-Diacyl-sn-glycerol (1-(9Z)-octadecenoyl,2-(9Z)-hexadecenoyl, 18:1(9Z)/16:1(9Z)) + Digalactosyl-diacylglycerol(18:1(9Z)/16:2(9Z,12Z))  (chloroplast)
   Genes: PHATRDRAFT_12884

178. Galactolipid galactosyltransferase(18:1(9Z)/16:2(9Z,12Z))
   1,2-Diacyl-3-O-galactosyl-sn-glycerol(18:1(9Z)/16:2(9Z,12Z)) + 1,2-Diacyl-3-O-galactosyl-sn-glycerol(20:5(5Z,8Z,11Z,14Z,17Z)/16:0) → 1,2-Diacyl-sn-glycerol(20:5(5Z,8Z,11Z,14Z,17Z)/16:0) + Digalactosyl-diacylglycerol(18:1(9Z)/16:2(9Z,12Z))  (chloroplast)
   Genes: PHATRDRAFT_12884

179. Galactolipid galactosyltransferase(18:1(9Z)/16:2(9Z,12Z))
   1,2-Diacyl-3-O-galactosyl-sn-glycerol(18:1(9Z)/16:2(9Z,12Z)) + 1,2-Diacyl-3-O-galactosyl-sn-glycerol(20:5(5Z,8Z,11Z,14Z,17Z)/16:1(9Z)) → 1,2-Diacyl-sn-glycerol(20:5(5Z,8Z,11Z,14Z,17Z)/16:1(9Z)) + Digalactosyl-diacylglycerol(18:1(9Z)/16:2(9Z,12Z))  (chloroplast)
   Genes: PHATRDRAFT_12884

180. Galactolipid galactosyltransferase(18:1(9Z)/16:2(9Z,12Z))
   2 1,2-Diacyl-3-O-galactosyl-sn-glycerol(18:1(9Z)/16:2(9Z,12Z)) → 1,2-Diacyl-sn-glycerol(18:1(9Z)/16:2(9Z,12Z)) + Digalactosyl-diacylglycerol(18:1(9Z)/16:2(9Z,12Z))  (chloroplast)
   Genes: PHATRDRAFT_12884

181. Galactolipid galactosyltransferase(18:1(9Z)/16:2(9Z,12Z))
   1,2-Diacyl-3-O-galactosyl-sn-glycerol(18:1(9Z)/16:2(9Z,12Z)) + 1,2-Diacyl-3-O-galactosyl-sn-glycerol(20:5(5Z,8Z,11Z,14Z,17Z)/16:2(9Z,12Z)) → 1,2-Diacyl-sn-glycerol(20:5(5Z,8Z,11Z,14Z,17Z)/16:2(9Z,12Z)) + Digalactosyl-diacylglycerol(18:1(9Z)/16:2(9Z,12Z))  (chloroplast)
   Genes: PHATRDRAFT_12884

182. Monogalactosyldiacylglycerol synthase(20:5(5Z,8Z,11Z,14Z,17Z)/16:2(9Z,12Z))
   1,2-Diacyl-sn-glycerol(20:5(5Z,8Z,11Z,14Z,17Z)/16:2(9Z,12Z)) + UDPgalactose → H+ + 1,2-Diacyl-3-O-galactosyl-sn-glycerol(20:5(5Z,8Z,11Z,14Z,17Z)/16:2(9Z,12Z)) + UDP  (chloroplast)
   Genes: PHATRDRAFT_14125 or PHATRDRAFT_54168 or PHATRDRAFT_9619

183. UDP-galactose-dependent DGDG synthase(20:5(5Z,8Z,11Z,14Z,17Z)/16:2(9Z,12Z))
   1,2-Diacyl-3-O-galactosyl-sn-glycerol(20:5(5Z,8Z,11Z,14Z,17Z)/16:2(9Z,12Z)) + UDPgalactose → Digalactosyl-diacylglycerol(20:5(5Z,8Z,11Z,14Z,17Z)/16:2(9Z,12Z)) + H+ + UDP  (chloroplast)
   Genes: PHATRDRAFT_11390

184. Galactolipid galactosyltransferase(16:1(9Z)/16:0)
   1,2-Diacyl-3-O-galactosyl-sn-glycerol(16:1(9Z)/16:0) + 1,2-Diacyl-3-O-galactosyl-sn-glycerol(20:5(5Z,8Z,11Z,14Z,17Z)/16:2(9Z,12Z)) → 1,2-Diacyl-sn-glycerol(20:5(5Z,8Z,11Z,14Z,17Z)/16:2(9Z,12Z)) + Digalactosyl-diacylglycerol(16:1(9Z)/16:0)  (chloroplast)
   Genes: PHATRDRAFT_12884

185. Galactolipid galactosyltransferase(18:1(9Z)/16:1(9Z))
   Monogalactosyldiacylglycerol (1-(9Z)-octadecenoyl,2-(9Z)-hexadecenoyl, 18:1(9Z)/16:1(9Z)) + 1,2-Diacyl-3-O-galactosyl-sn-glycerol(20:5(5Z,8Z,11Z,14Z,17Z)/16:2(9Z,12Z)) → 1,2-Diacyl-sn-glycerol(20:5(5Z,8Z,11Z,14Z,17Z)/16:2(9Z,12Z)) + Digalactosyldiacylglycerol (1-(9Z)-octadecenoyl,2-(9Z)-hexadecenoyl, 18:1(9Z)/16:1(9Z))  (chloroplast)
   Genes: PHATRDRAFT_12884

186. Galactolipid galactosyltransferase(16:1(9Z)/16:1(9Z))
   1,2-Diacyl-3-beta-D-galactosyl-sn-glycerol (n-C16 1) + 1,2-Diacyl-3-O-galactosyl-sn-glycerol(20:5(5Z,8Z,11Z,14Z,17Z)/16:2(9Z,12Z)) → 1,2-Diacyl-sn-glycerol(20:5(5Z,8Z,11Z,14Z,17Z)/16:2(9Z,12Z)) + Digalactosyl-diacylglycerol(n-C16 1)  (chloroplast)
   Genes: PHATRDRAFT_12884

187. Galactolipid galactosyltransferase(20:5(5Z,8Z,11Z,14Z,17Z)/16:0)
   1,2-Diacyl-3-O-galactosyl-sn-glycerol(20:5(5Z,8Z,11Z,14Z,17Z)/16:0) + 1,2-Diacyl-3-O-galactosyl-sn-glycerol(20:5(5Z,8Z,11Z,14Z,17Z)/16:2(9Z,12Z)) → 1,2-Diacyl-sn-glycerol(20:5(5Z,8Z,11Z,14Z,17Z)/16:2(9Z,12Z)) + Digalactosyl-diacylglycerol(20:5(5Z,8Z,11Z,14Z,17Z)/16:0)  (chloroplast)
   Genes: PHATRDRAFT_12884

188. Galactolipid galactosyltransferase(20:5(5Z,8Z,11Z,14Z,17Z)/16:2(9Z,12Z))
   1,2-Diacyl-3-O-galactosyl-sn-glycerol(16:1(9Z)/16:0) + 1,2-Diacyl-3-O-galactosyl-sn-glycerol(20:5(5Z,8Z,11Z,14Z,17Z)/16:2(9Z,12Z)) → 1,2-Diacyl-sn-glycerol(16:1(9Z)/16:0) + Digalactosyl-diacylglycerol(20:5(5Z,8Z,11Z,14Z,17Z)/16:2(9Z,12Z))  (chloroplast)
   Genes: PHATRDRAFT_12884

189. Galactolipid galactosyltransferase(20:5(5Z,8Z,11Z,14Z,17Z)/16:2(9Z,12Z))
   1,2-Diacyl-3-beta-D-galactosyl-sn-glycerol (n-C16 1) + 1,2-Diacyl-3-O-galactosyl-sn-glycerol(20:5(5Z,8Z,11Z,14Z,17Z)/16:2(9Z,12Z)) → 1,2-Diacyl-sn-glycerol (dihexadec-9-enoyl, n-C16:1) + Digalactosyl-diacylglycerol(20:5(5Z,8Z,11Z,14Z,17Z)/16:2(9Z,12Z))  (chloroplast)
   Genes: PHATRDRAFT_12884

190. Galactolipid galactosyltransferase(20:5(5Z,8Z,11Z,14Z,17Z)/16:2(9Z,12Z))
   Monogalactosyldiacylglycerol (1-(9Z)-octadecenoyl,2-(9Z)-hexadecenoyl, 18:1(9Z)/16:1(9Z)) + 1,2-Diacyl-3-O-galactosyl-sn-glycerol(20:5(5Z,8Z,11Z,14Z,17Z)/16:2(9Z,12Z)) → 1,2-Diacyl-sn-glycerol (1-(9Z)-octadecenoyl,2-(9Z)-hexadecenoyl, 18:1(9Z)/16:1(9Z)) + Digalactosyl-diacylglycerol(20:5(5Z,8Z,11Z,14Z,17Z)/16:2(9Z,12Z))  (chloroplast)
   Genes: PHATRDRAFT_12884

191. Galactolipid galactosyltransferase(20:5(5Z,8Z,11Z,14Z,17Z)/16:1(9Z))
   1,2-Diacyl-3-O-galactosyl-sn-glycerol(20:5(5Z,8Z,11Z,14Z,17Z)/16:1(9Z)) + 1,2-Diacyl-3-O-galactosyl-sn-glycerol(20:5(5Z,8Z,11Z,14Z,17Z)/16:2(9Z,12Z)) → 1,2-Diacyl-sn-glycerol(20:5(5Z,8Z,11Z,14Z,17Z)/16:2(9Z,12Z)) + Digalactosyl-diacylglycerol(20:5(5Z,8Z,11Z,14Z,17Z)/16:1(9Z))  (chloroplast)
   Genes: PHATRDRAFT_12884

192. Galactolipid galactosyltransferase(20:5(5Z,8Z,11Z,14Z,17Z)/16:2(9Z,12Z))
   1,2-Diacyl-3-O-galactosyl-sn-glycerol(20:5(5Z,8Z,11Z,14Z,17Z)/16:0) + 1,2-Diacyl-3-O-galactosyl-sn-glycerol(20:5(5Z,8Z,11Z,14Z,17Z)/16:2(9Z,12Z)) → 1,2-Diacyl-sn-glycerol(20:5(5Z,8Z,11Z,14Z,17Z)/16:0) + Digalactosyl-diacylglycerol(20:5(5Z,8Z,11Z,14Z,17Z)/16:2(9Z,12Z))  (chloroplast)
   Genes: PHATRDRAFT_12884

193. Galactolipid galactosyltransferase(20:5(5Z,8Z,11Z,14Z,17Z)/16:2(9Z,12Z))
   1,2-Diacyl-3-O-galactosyl-sn-glycerol(20:5(5Z,8Z,11Z,14Z,17Z)/16:1(9Z)) + 1,2-Diacyl-3-O-galactosyl-sn-glycerol(20:5(5Z,8Z,11Z,14Z,17Z)/16:2(9Z,12Z)) → 1,2-Diacyl-sn-glycerol(20:5(5Z,8Z,11Z,14Z,17Z)/16:1(9Z)) + Digalactosyl-diacylglycerol(20:5(5Z,8Z,11Z,14Z,17Z)/16:2(9Z,12Z))  (chloroplast)
   Genes: PHATRDRAFT_12884

194. Galactolipid galactosyltransferase(20:5(5Z,8Z,11Z,14Z,17Z)/16:2(9Z,12Z))
   1,2-Diacyl-3-O-galactosyl-sn-glycerol(18:1(9Z)/16:2(9Z,12Z)) + 1,2-Diacyl-3-O-galactosyl-sn-glycerol(20:5(5Z,8Z,11Z,14Z,17Z)/16:2(9Z,12Z)) → 1,2-Diacyl-sn-glycerol(18:1(9Z)/16:2(9Z,12Z)) + Digalactosyl-diacylglycerol(20:5(5Z,8Z,11Z,14Z,17Z)/16:2(9Z,12Z))  (chloroplast)
   Genes: PHATRDRAFT_12884

Subsystem: Galactoglycerolipid metabolism